EC 1.2.4.1: pyruvate dehydrogenase (acetyl-transferring) (BRENDA) (part 2 of 4)

Yui, R.; Iketani, S.; Mikami, T.; Kubo, T. Antisense inhibition of mitochondrial pyruvate dehydrogenase E1alpha subunit in anther tapetum causes male sterility (2003), Plant J., 34, 57-66.
Organisms: Beta vulgaris
Protein: sugar beet, cv. TK81-O, type 2 variant of the E1alpha subunit
Natural substrates and products: enzyme is essential for the tricatrboxylic cycle
Cofactors: thiamine diphosphate
Localisation: mitochondrion
Source tissue: anther; flower bud (type 2 variant of the E1alpha subunit, most abundant expression); tapetum
Variants: genes bvPDH_E1alpha-2 and bvPDH_E1alpha-1 encode the type 2 and type 1 variants of the E1alpha subunit of pyruvate dehydrogenase, expression as GFP-fusion protein, antisense expression, using a tapetum-specific TA29 promotor in antisense orientation, of gene type 1 variant of the E1alpha subunit via infection with Agrobacterium tumefaciens to form transgenic tobacco plants, cv. SR-1, leads to decreased transcript and male sterility, abnormal anther phenotype, poorly formed microspores, overview
Subunits: pyruvate dehydrogenase component consists of 2 subunits E1alpha-2 and E1alpha-1
Names used: E1alpha; PDH; pyruvate dehydrogenase

LeClere, S.; Rampey, R.A.; Bartel, B. IAR4, a gene required for auxin conjugate sensitivity in Arabidopsis, encodes a pyruvate dehydrogenase E1alpha homolog (2004), Plant Physiol., 135, 989-999.
Organisms: Arabidopsis thaliana
Protein: E1alpha component of the pyruvate dehydrogenase multienzyme complex PDH
Natural substrates and products: conjugates of indole-3-acetic acid with amino acids act as hormones and e.g. inhibit root elongation, the sensitivity of the mutant iar4-1 plant against these conjugates and plant hormones is reduced compared to the wild-type, overview; pyruvate + CoA + NAD+ -> acetyl-CoA + CO2 + NADH
Cofactors: NAD+; thiamine diphosphate
Activators (+): effects of several plant hormones and auxin derivatives
Inhibitors (-): effects of several plant hormones and auxin derivatives
Localisation: mitochondrion
Variants: construction of the iar4-1 mutant, defective in gene iar4 encoding the enzyme E1, by ethylmethane sulfonate, the mutant is less sensitive to a synthetic auxin and low concentrations of an ethylene precursor, but responds to free indole-3-acetic acid and other hormones in a way similar to the wild-type, the Krebs cycle and glycolysis are unaffected
Cloning: gene iar4, wild-type sequencing and chromosomal mapping to a 45 kb region 35 cM from the top of chromosome 1 between the markers F3I6.8 and F3I6.17, DNA sequence determination of iar4-1 mutant
Names used: E1alpha (component of the pyruvate dehydrogenase multienzyme complex PDH)

Kaczowka, S.J.; Reuter, C.J.; Talarico, L.A.; Maupin-Furlow, J.A. Recombinant production of Zymomonas mobilis pyruvate decarboxylase in the haloarchaeon Haloferax volcanii (2005), Archaea, 1, 327-334.
Organisms: Zymomonas mobilis
Protein: recombinant expression in Haloferax volcanii
Substrates and products: pyruvate + CoA + NAD+ -> acetyl-CoA + CO2 + NADH
Cofactors: NAD+
Inhibitors (-): KCl (at 2 M, 50% residual activity of enzyme expressed in Escherichia coli); NaCl (at 2 M, 50% residual activity of enzyme expressed in Escherichia coli)
Specific activity: 55 µmol/min/mg (recombinant enzyme from Haloferax volcanii); 91 µmol/min/mg (recombinant enzyme from Escherichia coli)
Subunits: tetramer (4 * 60000, SDS-PAGE)
Molecular weight: 60000 Da (4 * 60000, SDS-PAGE); 240000 Da (gel filtration, recombinant protein from Escherichia coli and from Haloferax volcanii)
Purification: recombinant enzyme both expressed in Escherichia coli and Haloferax volcanii
Application: biotechnology (active expression of enzyme from non-halophilic Zymomonas mobilis in the haloarchaeon Haloferax volcanii with no difference in the secondary structure. Post-transcriptional mechanisms in the stationary phase appear to limit the amount of recombinant protein expressed)

Chandrasekhar, K.; Arjunan, P.; Sax, M.; Nemeria, N.; Jordan, F.; Furey, W. Active-site changes in the pyruvate dehydrogenase multienzyme complex E1 apoenzyme component from Escherichia coli observed at 2.32 A resolution (2006), Acta crystallogr. Sect. D, 62, 1382-1386.
Organisms: Escherichia coli
Protein: aceE (P0AFG8)
Cofactors: thiamine diphosphate
Metals and ions: Mg2+ (required)
Inhibitors (-): thiamine 2-thiazolone diphosphate (crystallization data of complex with enzyme)
Crystal structure: preparation of catalytic subunit E1 of pyruvate dehydrogenase complex, without cofactors thiamine diphosphate and Mg2+, no evidence of disorder/order loop transformations. Comparison with holo-E1 enzyme and in an inhibitor complex with thiamine 2-thiazolone diphosphate

Seifert, F.; Golbik, R.; Brauer, J.; Lilie, H.; Schroeder-Tittmann, K.; Hinze, E.; Korotchkina, L.G.; Patel, M.S.; Tittmann, K. Direct kinetic evidence for half-of-the-sites reactivity in the E1 component of the human pyruvate dehydrogenase multienzyme complex through alternating sites cofactor activation (2006), Biochemistry, 45, 12775-12785.
Organisms: Homo sapiens
Reaction and mechanism: pyruvate + [dihydrolipoyllysine-residue acetyltransferase] lipoyllysine = [dihydrolipoyllysine-residue acetyltransferase] S-acetyldihydrolipoyllysine + CO2 (active center communication between the cofactors in the enzyme complex. Only one of the thiamine molecules bound to the two active sites is in a chemically activated state whereas the thiamin in the inactive states ionizes with a rate that is at least three orders of magnitude smaller. Model of an active site synchronization via a proton wire that keeps the two active sites in an alternating activation state)
Substrates and products: pyruvate + CoA + NAD+ -> acetyl-CoA + CO2 + NADH
Cofactors: thiamine diphosphate (KD value 0.00047 mM)
Inhibitors (-): methyl acetylphosphonate (phosphonate analogue of pyruvate, leading to formation of a stable 1,4-imino-2-alpha-phosphonolactyl-thiamindiphosphate)
KM: detailed kinetic and thermodynamic analysis; 0.01 mM for pyruvate (pH 7.6, 30°C, presence of 0.3 M KCl)
kcat: 0.077 s-1 for pyruvate (pH 7.6, 30°C, presence of 0.3 M KCl)

Schreiner, M.E.; Fiur, D.; Holatko, J.; Patek, M.; Eikmanns, B.J. E1 enzyme of the pyruvate dehydrogenase complex in Corynebacterium glutamicum: molecular analysis of the gene and phylogenetic aspects (2005), J. Bacteriol., 187, 6005-6018.
Organisms: Corynebacterium glutamicum
Protein: aceE (Q8NNF6) (analysis of enzyme phylogeny)
Substrates and products: pyruvate + CoA + NAD+ -> acetyl-CoA + CO2 + NADH
KM: 1.7 mM for pyruvate (30°C, cell extract)
Variants: enzyme-deficient mutant. Inactivation of enzyme gene leads to the inability to grow on glucose and the absence of enzymic and enzyme complex activities

Soo, P.C.; Horng, Y.T.; Lai, M.J.; Wei, J.R.; Hsieh, S.C.; Chang, Y.L.; Tsai, Y.H.; Lai, H.C. Pirin regulates pyruvate catabolism by interacting with the pyruvate dehydrogenase E1 subunit and modulating pyruvate dehydrogenase activity (2007), J. Bacteriol., 189, 109-118.
Organisms: Serratia marcescens
Protein: regulatory role of pirin in the process of pyruvate catabolism through interaction with enzyme and inhibition of pyruvate dehydrogenase complex
Natural substrates and products: regulatory role of pirin in the process of pyruvate catabolism through interaction with enzyme and inhibition of pyruvate dehydrogenase complex
Subunits: enzyme interacts with pirin protein. In pirin mutant, enzyme and pyruvate dehydrogenase complex activity increase by 250 and 140%, resp.

Arjunan, P.; Sax, M.; Brunskill, A.; Chandrasekhar, K.; Nemeria, N.; Zhang, S.; Jordan, F.; Furey, W. A thiamin-bound, pre-decarboxylation reaction intermediate analogue in the pyruvate dehydrogenase E1 subunit induces large scale disorder-to-order transformations in the enzyme and reveals novel structural features in the covalently bound adduct (2006), J. Biol. Chem., 281, 15296-15303.
Organisms: Escherichia coli
Protein: aceE (P0AFG8)
Reaction and mechanism: pyruvate + [dihydrolipoyllysine-residue acetyltransferase] lipoyllysine = [dihydrolipoyllysine-residue acetyltransferase] S-acetyldihydrolipoyllysine + CO2 (reaction with phosphonolactylthiamine diphosphate gives a covalently bound, pre-decarboxylation reaction intermediate analogue tightly held in the active site through hydrogen bonds with H407, Y599, and H640)
Variants: H407A (crystallization data. Interaction between H407 and phosphonolactylthiamine diphosphate is essential for stabilization of two loop regions in the active site)
Crystal structure: in complex with phosphonolactylthiamine diphosphate as structural and electrostatic analogue of alpha-lactylthiamin diphosphate. Presence of phosphonolactylthiamin diphosphate causes large conformational changes

Fries, M.; Stott, K.M.; Reynolds, S.; Perham, R.N. Distinct modes of recognition of the lipoyl domain as substrate by the E1 and E3 components of the pyruvate dehydrogenase multienzyme complex (2006), J. Mol. Biol., 366, 132-139.
Organisms: Geobacillus stearothermophilus
Reaction and mechanism: pyruvate + [dihydrolipoyllysine-residue acetyltransferase] lipoyllysine = [dihydrolipoyllysine-residue acetyltransferase] S-acetyldihydrolipoyllysine + CO2 (substrate channelling in the multienzyme complex rests on the recognition of the lipoyl domain by enzyme. Cofactor thiamine diphosphate and substrate pyruvate have distinct effects on enzyme/lipoyl domain interaction. conformational freedom is allowed by the linker in the movement of the lipoyl domain between active sites)
Substrates and products: binds to the di-domain (lipoyl domain + linker + peripheral subunit binding domain) of the dihydrolipoyl acetyltransferase (E2) component for acetylation; pyruvate + CoA + NAD+ -> acetyl-CoA + CO2 + NADH
Cofactors: thiamine diphosphate (dependent)
Subunits: heterotetramer (x-ray crystallography); substrate channelling in the multienzyme complex rests on the recognition of the lipoyl domain by enzyme. Cofactor thiamine diphosphate and substrate pyruvate have distinct effects on enzyme/lipoyl domain interaction. conformational freedom is allowed by the linker in the movement of the lipoyl domain between active sites
Molecular weight: 152000 Da
Names used: E1 component of the pyruvate dehydrogenase multienzyme complex; thiamine diphosphate-dependent 2-oxo acid decarboxylase

Gurd, B.J.; Peters, S.J.; Heigenhauser, G.J.; LeBlanc, P.J.; Doherty, T.J.; Paterson, D.H.; Kowalchuk, J.M. O2 uptake kinetics, pyruvate dehydrogenase activity, and muscle deoxygenation in young and older adults during the transition to moderate-intensity exercise (2008), Am. J. Physiol. Regul. Integr. Comp. Physiol., 294, R577-R584.
Organisms: Homo sapiens
Substrates and products: pyruvate + CoA + NAD+ -> acetyl-CoA + CO2 + NADH; pyruvate + lipoamide -> S-acetyldihydrolipoamide + CO2
Cofactors: NAD+; thiamine diphosphate
Localisation: mitochondrion
Source tissue: muscle
Names used: mitochondrial pyruvate dehydrogenase; PDH

Seifert, F.; Ciszak, E.; Korotchkina, L.; Golbik, R.; Spinka, M.; Dominiak, P.; Sidhu, S.; Brauer, J.; Patel, M.S.; Tittmann, K. Phosphorylation of serine 264 impedes active site accessibility in the E1 component of the human pyruvate dehydrogenase multienzyme complex (2007), Biochemistry, 46, 6277-6287.
Organisms: Homo sapiens
Protein: PDHA1 (P08559)
Substrates and products: pyruvate + CoA + NAD+ => acetyl-CoA + CO2 + NADH
Cofactors: NAD+; thiamine diphosphate (dependent)
Post-translational modification: phosphorylation (phosphorylation of Ser264 slows the preceding binding of substrate to the enzyme's active site via the substrate channel and the subsequent reductive acetylation of the E2 component)
Variants: S264E (pseudophosphorylation mutant, the preceding binding of substrate to the enzyme's active site via the substrate channel and the subsequent reductive acetylation of the E2 component are severely slowed in the mutant enzyme); S264Q (selectively deficient in pyruvate binding and reductive acetylation of component E2)
Crystal structure: vapour diffusion method with 14-18% PEG 3350, 0.1 mM sodium azide, and 200 mM NaSCN in 50 mM potassium phosphate (pH 8.0)
Cloning: expressed in Escherichia coli M15 cells
Names used: PDHc-E1; thiamin-dependent pyruvate dehydrogenase (part of the pyruvate dehydrogenase multienzyme complex PDHc as component E1)

Xiong, Y.; Li, Y.; He, H.; Zhan, C.G. Theoretical calculation of the binding free energies for pyruvate dehydrogenase E1 binding with ligands (2007), Bioorg. Med. Chem. Lett., 17, 5186-5190.
Organisms: Escherichia coli
Substrates and products: pyruvate + CoA + NAD+ -> acetyl-CoA + CO2 + NADH; pyruvate + lipoamide -> S-acetyldihydrolipoamide + CO2
Cofactors: NAD+; thiamine diphosphate
Metals and ions: Mg2+ (activates)
Inhibitors (-): Methylacetylphosphonate; thiamine thiazolone diphosphate; thiamine thiothiazolone diphosphate
Names used: PDHc E1; pyruvate dehydrogenase multienzyme complex E1

Fleige, T.; Fischer, K.; Ferguson, D.J.; Gross, U.; Bohne, W. Carbohydrate metabolism in the Toxoplasma gondii apicoplast: localization of three glycolytic isoenzymes, the single pyruvate dehydrogenase complex, and a plastid phosphate translocator (2007), Eukaryot. Cell, 6, 984-996.
Organisms: Toxoplasma gondii
Protein: pdhB (Q1KSF0)
Substrates and products: pyruvate + CoA + NAD+ -> acetyl-CoA + CO2 + NADH; pyruvate + lipoamide -> S-acetyldihydrolipoamide + CO2
Cofactors: NAD+; thiamine diphosphate
Localisation: apicoplast (exclusively localized to the apicoplast); absent in the mitochondrion
Cloning: expressed in Escherichia coli BL21+ cells
Names used: PDH subunit E1-beta; pyruvate dehydrogenase complex,

Korotchkina, L.G.; Patel, M.S. Binding of pyruvate dehydrogenase to the core of the human pyruvate dehydrogenase complex (2008), FEBS Lett., 582, 468-472.
Organisms: Homo sapiens
Substrates and products: pyruvate + CoA + NAD+ -> acetyl-CoA + CO2 + NADH; pyruvate + CoA + oxidized 2,6-dichlorophenolindophenol -> acetyl-CoA + CO2 + reduced 2,6-dichlorophenolindophenol
Cofactors: NAD+; thiamine diphosphate
Variants: D289A (the beta subunit mutant does not have any detectable activity in assays with NAD+ and shows no change in activity in 2,6-dichlorophenolindophenol assays); D289N (the beta subunit mutant shows by 36% reduced activity in assays with NAD+); E229A (the beta subunit mutant does not show drastic changes compared to the wild type E1 activities); E229Q (the beta subunit mutant does not show drastic changes compared to the wild type E1 activities); E232A (the beta subunit mutant does not show drastic changes compared to the wild type E1 activities); E232Q (the beta subunit mutant does not show drastic changes compared to the wild type E1 activities); E234A (the beta subunit mutant does not show drastic changes compared to the wild type E1 activities); E234Q (the beta subunit mutant does not show drastic changes compared to the wild type E1 activities); I329A (shows 37-43% reduction in activity compared to the wild type enzyme); mutant I329DELTA (deletion at the C-terminal of E1) shows 62% reduction in activity compared to the wild type enzyme
Subunits: heterotetramer
Cloning: expressed in Escherichia coli BL21 cells
Purification: Ni-NTA column chromatography
Names used: pyruvate dehydrogenase E1 (bound to the E1-binding domain of dihydrolipoamide acetyltransferase (E2) in pyruvate dehydrogenase complex (PDC))

Peng, H.; Wang, T.; Xie, P.; Chen, T.; He, H.W.; Wan, J. Molecular docking and three-dimensional quantitative structure-activity relationship studies on the binding modes of herbicidal 1-(substituted phenoxyacetoxy)alkylphosphonates to the E1 component of pyruvate dehydrogenase (2007), J. Agric. Food Chem., 55, 1871-1880.
Organisms: Escherichia coli
Protein: aceE (P0AFG8)
Substrates and products: pyruvate + CoA + NAD+ -> acetyl-CoA + CO2 + NADH
Cofactors: thiamine diphosphate
Metals and ions: Mg2+ (activates)
Inhibitors (-): (2-chlorophenyl)(dimethoxyphosphoryl)methyl [3-(trifluoromethyl)phenoxy]acetate; (3,4-dichlorophenyl)(dimethoxyphosphoryl)methyl [3-(trifluoromethyl)phenoxy]acetate; (3-chlorophenyl)(dimethoxyphosphoryl)methyl [3-(trifluoromethyl)phenoxy]acetate; (4-chlorophenyl)(dimethoxyphosphoryl)methyl [3-(trifluoromethyl)phenoxy]acetate; (dimethoxyphosphoryl)(4-methylphenyl)methyl [3-(trifluoromethyl)phenoxy]acetate; (dimethoxyphosphoryl)(phenyl)methyl (2,3-dichlorophenoxy)acetate; (dimethoxyphosphoryl)(phenyl)methyl (2,6-dichlorophenoxy)acetate; (dimethoxyphosphoryl)(phenyl)methyl (2-chloro-5-methylphenoxy)acetate; (dimethoxyphosphoryl)(phenyl)methyl (3-fluorophenoxy)acetate; (dimethoxyphosphoryl)(phenyl)methyl (4-chloro-2-methylphenoxy)acetate; (dimethoxyphosphoryl)(phenyl)methyl (4-chloro-3-methylphenoxy)acetate; (dimethoxyphosphoryl)(phenyl)methyl (4-chlorophenoxy)acetate; (dimethoxyphosphoryl)(phenyl)methyl (4-fluorophenoxy)acetate; 1-(dimethoxyphosphoryl)ethyl (2,3-dichlorophenoxy)acetate; 1-(dimethoxyphosphoryl)ethyl (2,6-dichlorophenoxy)acetate; 1-(dimethoxyphosphoryl)ethyl (2-chloro-5-methylphenoxy)acetate; 1-(dimethoxyphosphoryl)ethyl (3-fluorophenoxy)acetate; 1-(dimethoxyphosphoryl)ethyl (4-chloro-2-methylphenoxy)acetate; 1-(dimethoxyphosphoryl)ethyl (4-chloro-3-methylphenoxy)acetate; 1-(dimethoxyphosphoryl)ethyl (4-chlorophenoxy)acetate; 1-(dimethoxyphosphoryl)ethyl (4-fluorophenoxy)acetate; 2,2,2-trichloro-1-(dimethoxyphosphoryl)ethyl (2,3-dichlorophenoxy)acetate; 2,2,2-trichloro-1-(dimethoxyphosphoryl)ethyl (2-chloro-5-methylphenoxy)acetate; 2,2,2-trichloro-1-(dimethoxyphosphoryl)ethyl (3-fluorophenoxy)acetate; 2,2,2-trichloro-1-(dimethoxyphosphoryl)ethyl (4-chloro-2-methylphenoxy)acetate; 2,2,2-trichloro-1-(dimethoxyphosphoryl)ethyl (4-chloro-3-methylphenoxy)acetate; 2,2,2-trichloro-1-(dimethoxyphosphoryl)ethyl (4-chlorophenoxy)acetate; 2,2,2-trichloro-1-(dimethoxyphosphoryl)ethyl (4-fluorophenoxy)acetate; O,O-dimethyl (2,3-dichlorophenoxyacetoxy)(furan-2-yl)-methylphosphonate; O,O-dimethyl (2,3-dichlorophenoxyacetoxy)(thien-2-yl)-methylphosphonate; O,O-dimethyl (2,4-dichlorophenoxyacetoxy)(furan-2-yl)-methylphosphonate; O,O-dimethyl (2,4-dichlorophenoxyacetoxy)(thien-2-yl)-methylphosphonate; O,O-dimethyl (2,6-dichlorophenoxyacetoxy)(furan-2-yl)-methylphosphonate; O,O-dimethyl (2,6-dichlorophenoxyacetoxy)(thien-2-yl)-methylphosphonate; O,O-dimethyl (2-chloro-5-methylphenoxyacetoxy)(furan-2-yl)methylphosphonate; O,O-dimethyl (2-chloro-5-methylphenoxyacetoxy)(thien-2-yl)methylphosphonate; O,O-dimethyl (3-fluorophenoxyacetoxy)(furan-2-yl)methylphosphonate; O,O-dimethyl (3-fluorophenoxyacetoxy)(thien-2-yl)methylphosphonate; O,O-dimethyl (4-chloro-2-methylphenoxyacetoxy)(furan-2-yl)methylphosphonate; O,O-dimethyl (4-chloro-2-methylphenoxyacetoxy)(thien-2-yl)methylphosphonate; O,O-dimethyl (4-chloro-3-methylphenoxyacetoxy)(furan-2-yl)methylphosphonate; O,O-dimethyl (4-chloro-3-methylphenoxyacetoxy)(thien-2-yl)methylphosphonate; O,O-dimethyl (4-chlorophenoxyacetoxy)(furan-2-yl)methylphosphonate; O,O-dimethyl (4-chlorophenoxyacetoxy)(thien-2-yl)methylphosphonate; O,O-dimethyl (4-fluorophenoxyacetoxy)(furan-2-yl)methylphosphonate; sodium methyl [[[(2,4-dichlorophenoxy)acetyl]oxy](2,4-dichlorophenyl)methyl]phosphonate; sodium methyl [[[(2,4-dichlorophenoxy)acetyl]oxy](3-nitrophenyl)methyl]phosphonate; sodium methyl [[[(2,4-dichlorophenoxy)acetyl]oxy](4-fluorophenyl)methyl]phosphonate; sodium methyl [[[(2,4-dichlorophenoxy)acetyl]oxy](4-methoxyphenyl)methyl]phosphonate; sodium methyl [[[(2,4-dichlorophenoxy)acetyl]oxy](phenyl)methyl]phosphonate; sodium o-methyl (2,4-dichlorophenoxyacetoxy)(2-chlorophenyl)methylphosphonate; sodium o-methyl (2,4-dichlorophenoxyacetoxy)(3,4-dichlorophenyl)methyl phosphonate; sodium o-methyl (2,4-dichlorophenoxyacetoxy)(4-chlorophenyl)methylphosphonate; sodium o-methyl (2,4-dichlorophenoxyacetoxy)(4-methylphenyl)methylphosphonate; sodium o-methyl (2,4-dichlorophenoxyacetoxy)(furan-2-yl)methylphosphonate
Inhibitors (-): sodium o-methyl (2,4-dichlorophenoxyacetoxy)(pyridin-2-yl)methylphosphonate
Names used: E1 component of pyruvate dehydrogenase; PDHc E1

Kale, S.; Arjunan, P.; Furey, W.; Jordan, F. A dynamic loop at the active center of the Escherichia coli pyruvate dehydrogenase complex E1 component modulates substrate utilization and chemical communication with the E2 component (2007), J. Biol. Chem., 282, 28106-28116.
Organisms: Escherichia coli
Protein: aceE (P0AFG8)
Substrates and products: pyruvate + CoA + NAD+ -> acetyl-CoA + CO2 + NADH; pyruvate + CoA + oxidized 2,6-dichlorophenolindophenol -> acetyl-CoA + CO2 + reduced 2,6-dichlorophenolindophenol
Cofactors: thiamine diphosphate (dependent)
KM: 0.1304 mM for pyruvate (mutant enzyme Q408A, with 2,6-dichlorophenolindophenol, at 30°C); 0.1714 mM for pyruvate (mutant enzyme K410A, with 2,6-dichlorophenolindophenol, at 30°C); 0.2012 mM for pyruvate (mutant enzyme K411E, with 2,6-dichlorophenolindophenol, at 30°C); 0.2336 mM for pyruvate (mutant enzyme K411A, with 2,6-dichlorophenolindophenol, at 30°C); 0.2609 mM for pyruvate (wild type enzyme, with 2,6-dichlorophenolindophenol, at 30°C); 0.6286 mM for pyruvate (mutant enzyme E401A, with 2,6-dichlorophenolindophenol, at 30°C); 0.7008 mM for pyruvate (mutant enzyme K403A, with 2,6-dichlorophenolindophenol, at 30°C)
kcat: 0.081 s-1 for pyruvate (mutant enzyme H407A, with 2,6-dichlorophenolindophenol, at 30°C); 0.21 s-1 for pyruvate (mutant enzyme K403E, with 2,6-dichlorophenolindophenol, at 30°C); 0.39 s-1 for pyruvate (mutant enzyme E401K, with 2,6-dichlorophenolindophenol, at 30°C); 1.53 s-1 for pyruvate (mutant enzyme K410E, with 2,6-dichlorophenolindophenol, at 30°C); 3.07 s-1 for pyruvate (mutant enzyme N404A, with 2,6-dichlorophenolindophenol, at 30°C); 3.64 s-1 for pyruvate (mutant enzyme E401A, with 2,6-dichlorophenolindophenol, at 30°C); 4.41 s-1 for pyruvate (mutant enzyme K403A, with 2,6-dichlorophenolindophenol, at 30°C); 7.68 s-1 for pyruvate (mutant enzyme K410A, with 2,6-dichlorophenolindophenol, at 30°C); 19.03 s-1 for pyruvate (mutant enzyme Q408A, with 2,6-dichlorophenolindophenol, at 30°C); 25.12 s-1 for pyruvate (mutant enzyme K411E, with 2,6-dichlorophenolindophenol, at 30°C); 35.13 s-1 for pyruvate (mutant enzyme K411A, with 2,6-dichlorophenolindophenol, at 30°C); 37.9 s-1 for pyruvate (wild type enzyme, with 2,6-dichlorophenolindophenol, at 30°C)
Variants: E401A (9.56% of overall wild type activity and 23.4% of wild type activity with 2,6-dichloroindolphenol); E401K (1.04% of overall wild type activity and 4.63% of wild type activity with 2,6-dichloroindolphenol); H407A (0.15% of overall wild type activity and 12.0% of wild type activity with 2,6-dichloroindolphenol); K403A (11.6% of overall wild type activity and 98.0% of wild type activity with 2,6-dichloroindolphenol); K403E (0.56% of overall wild type activity and 5.46% of wild type activity with 2,6-dichloroindolphenol); K410A (23.0% of overall wild type activity and 31.6% of wild type activity with 2,6-dichloroindolphenol); K410E (3.7% of overall wild type activity and 26.1% of wild type activity with 2,6-dichloroindolphenol); K411A (68.2% of overall wild type activity and 77.5% of wild type activity with 2,6-dichloroindolphenol); K411E (38.0% of overall wild type activity and 88.0% of wild type activity with 2,6-dichloroindolphenol); N404A (1.81% of overall wild type activity and 45.1% of wild type activity with 2,6-dichloroindolphenol); Q408A (31.5% of overall wild type activity and 112.1% of wild type activity with 2,6-dichloroindolphenol)
Crystal structure: sitting drop vapour diffusion method with 15-20% PEG2000 monomethyl ether, 10% propanol, 0.2% NaN3 in 60 mM HEPES buffer (pH 7.05)
Cloning: expressed in Escherichia coli strain JRG 3456
Purification: TSK DEAE-5PW HPLC column chromatography
Names used: E1ec; pyruvate dehydrogenase complex E1 component; pyruvate:NAD oxidoreductase

Kale, S.; Ulas, G.; Song, J.; Brudvig, G.W.; Furey, W.; Jordan, F. Efficient coupling of catalysis and dynamics in the E1 component of Escherichia coli pyruvate dehydrogenase multienzyme complex (2008), Proc. Natl. Acad. Sci. USA, 105, 1158-1163.
Organisms: Escherichia coli
Substrates and products: pyruvate + CoA + oxidized 2,6-dichlorophenolindophenol -> acetyl-CoA + CO2 + reduced 2,6-dichlorophenolindophenol
Cofactors: thiamine diphosphate (dependent)
Variants: E410K (CC-bond formation is dramatically slowed down (10-fold compared with E1ec) in E401K, the loop dynamics apparently greatly influences covalent addition of substrate to the enzyme-bound thiamine diphosphate)
Subunits: homodimer (2 * 100000, SDS-PAGE)
Molecular weight: 100000 Da (2 * 100000, SDS-PAGE); 200000 Da (SDS-PAGE)
Names used: E1 component of pyruvate dehydrogenase multienzyme complex; E1ec

Roberts, D.P.; McKenna, L.F.; Lohrke, S.M.; Rehner, S.; De Souza, J.T. Pyruvate dehydrogenase activity is important for colonization of seeds and roots by Enterobacter cloacae (2007), Soil Biol. Biochem., 39, 2150-2159.
Organisms: Enterobacter cloacae, Enterobacter cloacae 501R3
Protein: A2TC23 (fragment) [Enterobacter cloacae, Enterobacter cloacae 501R3]
Substrates and products: pyruvate + CoA + NAD+ -> acetyl-CoA + CO2 + NADH [Enterobacter cloacae, Enterobacter cloacae 501R3]
Cofactors: thiamine diphosphate [Enterobacter cloacae]
Specific activity: 0.00574 µmol/min/mg (in cells grown on 50 mM glucose and 2 mM acetate, at 22°C) [Enterobacter cloacae]; 0.011 µmol/min/mg (in cells grown on 50 mM glycerol and 2 mM acetate, at 22°C) [Enterobacter cloacae]
Source tissue: culture condition:glucose/acetate-grown cell (50 mM glucosel and 2 mM acetate) [Enterobacter cloacae]; culture condition:glycerol/acetate-grown cell (50 mM glycerol and 2 mM acetate) [Enterobacter cloacae]
Names used: pyruvate dehydrogenase E1 component [Enterobacter cloacae]; pyruvate dehydrogenase, E1 [Enterobacter cloacae]

Joao Silva, M.; Pinheiro, A.; Eusebio, F.; Gaspar, A.; Tavares de Almeida, I.; Rivera, I. Pyruvate dehydrogenase deficiency: identification of a novel mutation in the PDHA1 gene which responds to amino acid supplementation (2009), Eur. J. Pediatr., 168, 17-22.
Organisms: Homo sapiens
Substrates and products: pyruvate + CoA + NAD+ -> acetyl-CoA + CO2 + NADH
Cofactors: NAD+
Localisation: mitochondrion
Source tissue: peripheral blood mononuclear cell
Variants: R253G (the mutation is associated with low PDHc activity and absence of subunit alpha of pyruvate dehydrogenase E1)
Names used: PDHa (subunit alpha of pyruvate dehydrogenase E1); PDHC; pyruvate dehydrogenase complex

Li, J.; Kato, M.; Chuang, D.T. Pivotal role of the C-terminal DW-motif in mediating inhibition of pyruvate dehydrogenase kinase 2 by dichloroacetate (2009), J. Biol. Chem., 284, 34458-34467.
Organisms: Homo sapiens
Natural substrates and products: pyruvate + CoA + NAD+ -> acetyl-CoA + CO2 + NADH
Cofactors: NAD+
Activators (+): pyruvate dehydrogenase kinase (dephosphorylation by pyruvatedehydrogenase phosphatase isoforms restores pyruvate dehydrogenase complex activity)
Inhibitors (-): pyruvate dehydrogenase kinase (phosphorylation of E1p by pyruvate dehydrogenase kinase isoforms inactivates the pyruvate dehydrogenase complex)
Names used: E1p; PDC; pyruvate dehydrogenase complex (contains of the three catalytic components pyruvate dehydrogenase (E1p), dihydrolipoyl transacetylase (E2p), and dihydrolipoamide dehydrogenase (E3))

Glushakova, L.G.; Lisankie, M.J.; Eruslanov, E.B.; Ojano-Dirain, C.; Zolotukhin, I.; Liu, C.; Srivastava, A.; Stacpoole, P.W. AAV3-mediated transfer and expression of the pyruvate dehydrogenase E1 alpha subunit gene causes metabolic remodeling and apoptosis of human liver cancer cells (2009), Mol. Genet. Metab., 98, 289-299.
Organisms: Homo sapiens
Substrates and products: pyruvate + CoA + NAD+ -> acetyl-CoA + CO2 + NADH
Cofactors: NAD+
Localisation: mitochondrion
Source tissue: Hep-G2 cell; hepatoblastoma cell; hepatocyte; hepatoma cell; HuH-6 cell; Huh-7 cell
Names used: PDC; pyruvate dehydrogenase complex; pyruvate dehydrogenase E1 alpha subunit

Rardin, M.J.; Wiley, S.E.; Naviaux, R.K.; Murphy, A.N.; Dixon, J.E. Monitoring phosphorylation of the pyruvate dehydrogenase complex (2009), Anal. Biochem., 389, 157-164.
Organisms: Homo sapiens, Mus musculus
Protein: PDHA1 (P08559) [Homo sapiens]
Natural substrates and products: pyruvate + CoA + NAD+ -> acetyl-CoA + CO2 + NADH [Mus musculus, Homo sapiens]
Cofactors: NAD+ [Mus musculus, Homo sapiens]; thiamine diphosphate [Mus musculus, Homo sapiens]
Source tissue: brain [Mus musculus]; fibroblast [Homo sapiens]; heart [Mus musculus]; kidney [Mus musculus]; liver [Mus musculus]; lung [Mus musculus]; pancreas [Mus musculus]; primary cell [Homo sapiens]; skeletal muscle [Mus musculus]; spleen [Mus musculus]; testis [Mus musculus]; white adipose tissue [Mus musculus]
Post-translational modification: phosphoprotein (the PDC is tightly regulated by reversible phosphorylation at three known phosphorylation sites on PDHE1a: Ser293, Ser300, and Ser232) [Mus musculus, Homo sapiens]
Names used: PDC [Mus musculus, Homo sapiens]; PDH [Mus musculus, Homo sapiens]; PDHE1alpha (E1 alpha subunit of pyruvate dehydrogenase) [Mus musculus, Homo sapiens]; pyruvate dehydrogenase multienzyme complex [Mus musculus, Homo sapiens]

Kohda, Y.; Umeki, M.; Kono, T.; Terasaki, F.; Matsumura, H.; Tanaka, T. Thiamine ameliorates diabetes-induced inhibition of pyruvate dehydrogenase (PDH) in rat heart mitochondria: investigating the discrepancy between PDH activity and PDH E1alpha phosphorylation in cardiac fibroblasts exposed to high glucose (2010), J. Pharmacol. Sci., 113, 343-352.
Organisms: Rattus norvegicus
Substrates and products: pyruvate + CoA + NAD+ -> acetyl-CoA + CO2 + NADH
Cofactors: NAD+; thiamine diphosphate
Inhibitors (-): D-glucose (treatment of cardiac fibroblasts with 35 mM D-glucose for 72 h reduces the PDH activity remarkably. 0.2 mM thiamine dramatically recovers the high glucose-induced PDH inhibition); there is no significant change in the PDH activity in the presence of D-mannitol (35 mM)
Expression: down-regulated (the activity of pyruvate dehydrogenase is reduced in diabetic rats. Thiamine ameliorates diabetes-induced PDH inhibition by suppressing the increased expression of the O-glycosylated protein); high glucose loads do not alter the level of PDH mRNA expressions in cardiac fibroblasts; up-regulated (the O-glycosylated PDH protein is markedly increased in cardiac fibroblasts exposed to high glucose)
Localisation: mitochondrion
Source tissue: cardiac fibroblast; heart
Post-translational modification: glycoprotein (the O-glycosylation of PDH E1alpha is involved in the regulation of the PDH activity); phosphoprotein (phosphorylation of the PDH E1alpha subunit by PDH kinase contributes to the suppression of PDH activity. Streptozotocin treatment causes a significant increase in the level of the phosphorylated PDH E1alpha subunit in the diabetic rat hearts)
Molecular weight: 43000 Da (SDS-PAGE)
Names used: PDH; PDH E1alpha (subunit); pyruvate dehydrogenase complex

Krause, F.S.; Blombach, B.; Eikmanns, B.J. Metabolic engineering of Corynebacterium glutamicum for 2-ketoisovalerate production (2010), Appl. Environ. Microbiol., 76, 8053-8061.
Organisms: Corynebacterium glutamicum, Corynebacterium glutamicum DSM 20300
Protein: aceE (Q8NNF6) [Corynebacterium glutamicum, Corynebacterium glutamicum DSM 20300]
Application: synthesis (engineering of the wild type of Corynebacterium glutamicum for the growth-decoupled production of 2-ketoisovalerate from glucose by deletion of the aceE gene encoding the E1p subunit of the pyruvate dehydrogenase complex, deletion of the transaminase B gene ilvE, and additional overexpression of the ilvBNCD genes, encoding the L-valine biosynthetic enzymes acetohydroxyacid synthase (AHAS), acetohydroxyacid isomeroreductase, and dihydroxyacid dehydratase. 2-Ketoisovalerate production is further improved by deletion of the pyruvate:quinone oxidoreductase gene pqo. In fed-batch fermentations at high cell densities, the newly constructed strains produce up to 188 mM (21.8 g/liter) 2-ketoisovalerate and showd a product yield of about 0.47 mol per mol (0.3 g/g) of glucose and a volumetric productivity of about 4.6 mM (0.53 g/liter) 2-ketoisovalerate per h in the overall production phase) [Corynebacterium glutamicum]
Names used: aceE [Corynebacterium glutamicum]